Caption: Metabolic access points of synthetic and native methylotrophic pathways into glycolytic yeast metabolism. Shown is the metabolic overlap of named methylotrophic and glycolytic pathway architectures to funnel C1 substrates like methanol into central carbon metabolism as main target of synthetic methylotrophy. Depicted methylotrophic pathways are limited to the main important variants. Orange diamond marks the connection of RuMP cycle with formaldehyde assimilation via the regenerated pentose. Metabolite abbreviations are: G6P: glucose 6-phosphate; 6PGL: 6-phosphogluconolactone; RU5P: ribulose 5-phosphate; HU6P: hexulose 6-phosphate; R5P: ribose 5-phosphate; XU5P: xylulose 5-phosphate; S7P: sedoheptulose 7-phosphate; E4P: erythrose 4-phosphate; F6P: fructose 6-phosphate; F1,6BP: fructose 1,6-bisphosphate; G3P: glyceraldehyde 3-phosphate; DHA: dihydroxyacetone; DHAP: dihydroxyacetonephosphate; O2: molecular oxygen; CO2: molecular carbon dioxide; H2O: molecular water; H2O2: molecular hydrogen peroxide; NAD(P)+: oxidized nicotinamide adenine dinucleotide (phosphate); NAD(P)H: reduced nicotinamide adenine dinucleotide (phosphate); ADP: adenosine diphosphate; ATP: adenosine triphosphate; NH3: molecular ammonia; Pi: inorganic phosphate
Paper: Synthetic methylotrophic yeasts for the sustainable fuel and chemical production. Vanessa Wegat, et al. Biotechnol Biofuels Bioprod. 2022;15:113. PMC9587593, F3
Pathway figure: Synthetic methylotrophic yeasts for the sustainable fuel and chemical production
